Lysophosphatidic Acid Mediates Imiquimod-Induced Psoriasis-like Symptoms by Promoting Keratinocyte Proliferation through LPAR1/ROCK2/PI3K/AKT Signaling Pathway
Lysophosphatidic Acid Mediates Imiquimod-Induced Psoriasis-like Symptoms by Promoting Keratinocyte Proliferation through LPAR1/ROCK2/PI3K/AKT Signaling Pathway. Donghee Kim, et al. Int J Mol Sci. 2021 Oct;22(19):10777. PMC8509620, F8

Schematic representation of the mechanism of LPA-mediated cell cycle progression via ROCK2/PI3K/AKT signaling in keratinocytes. Created with BioRender.com. Red and blue arrows indicate upregulated and downregulated responses, respectively.

Possible Homo sapiens genes, matched automatically to the figure's text: LPA, LPAR1, ROCK2, CDK4, CCND1, CDK2, CCNA2
Possible Mus musculus genes, matched automatically to the figure's text: Lpar1, Rock2, Cdk4, Ccnd1, Cdk2, Ccna2
